MNXR170667: beta-1,3-galactosyl-O-glycosyl-glycoprotein beta-1,3-N-acetylglucosaminyltransferase

Reaction: 3-O-{beta-D-galactosyl-(1->3)-[N-acetyl-beta-D-glucosaminyl-(1->6)]-N-acetyl-alpha-D-galactosaminyl}-L-seryl-[protein] + UDP-N-acetyl-alpha-D-glucosamine = 3-O-{beta-D-GlcNAc-(1->3)-beta-D-Gal-(1->3)-[beta-D-GlcNAc-(1->6)]-alpha-D-GalNAc}-L-seryl-[protein] + UDP
Not balanced or not checked.
Compounds:
- 3-O-{beta-D-galactosyl-(1->3)-[N-acetyl-beta-D-glucosaminyl-(1->6)]-N-acetyl-alpha-D-galactosaminyl}-L-seryl-[protein] (MNXM1090886; rheaG:14419)
- UDP-N-acetyl-alpha-D-glucosamine (MNXM1104529; chebi:57705), C17H25N3O17P2, charge -2, SMILES CC(=O)N[C@H]1[C@@H](OP(=O)([O-])OP(=O)([O-])OC[C@H]2O[C@@H](N3C=CC(=O)NC3=O)[C@H](O)[C@@H]2O)O[C@H](CO)[C@@H](O)[C@@H]1O
- 3-O-{beta-D-GlcNAc-(1->3)-beta-D-Gal-(1->3)-[beta-D-GlcNAc-(1->6)]-alpha-D-GalNAc}-L-seryl-[protein] (MNXM1090888; rheaG:14421)
- UDP (MNXM1102128; chebi:58223), C9H11N2O12P2, charge -3, SMILES O=C1C=CN([C@@H]2O[C@H](COP(=O)([O-])OP(=O)([O-])[O-])[C@@H](O)[C@H]2O)C(=O)N1
EC numbers: 2.4.1.146 (beta-1,3-galactosyl-O-glycosyl-glycoprotein beta-1,3-N-acetylglucosaminyltransferase)

The same reaction in each source database:
- Rhea 56220: 3-O-{beta-D-galactosyl-(1->3)-[N-acetyl-beta-D-glucosaminyl-(1->6)]-N-acetyl-alpha-D-galactosaminyl}-L-seryl-[protein] + UDP-N-acetyl-alpha-D-glucosamine = 3-O-{beta-D-GlcNAc-(1->3)-beta-D-Gal-(1->3)-[beta-D-GlcNAc-(1->6)]-alpha-D-GalNAc}-L-seryl-[protein] + UDP + H(+)
